# UDP-L-arabinose 4-epimerase
KEGG reaction R01473

[Equation]
UDP-L-arabinose <=> UDP-D-xylose

[Compounds]
- UDP-D-xylose (C00190, C14H22N2O16P2)
- UDP-L-arabinose (C00935, C14H22N2O16P2)

[Substrate-product pairs]
- UDP-D-xylose / UDP-L-arabinose (RC00528)

[Pathways]
- Amino sugar and nucleotide sugar metabolism (map00520)
- Metabolic pathways (map01100)
- Biosynthesis of nucleotide sugars (map01250)

[Modules]
- UDP-Xyl/L-Ara biosynthesis, UDP-Glc => UDP-Xyl => UDP-L-Ala (M00997)

[Enzymes]
- UDP-arabinose 4-epimerase (EC 5.1.3.5)

[Orthologs]
- UDP-arabinose 4-epimerase (UXE, uxe, K12448): Arabidopsis MUR4, MEE25, AT4G20460, DUR

[Cross-references]
- RHEA: 11323
